4-Aminobutanoate (Homo sapiens): relations recorded in Recon X
Pathway Commons derived these pairs by rule from the database's reactions. Any PMIDs belong to those reactions, and may not test the pair.

4-Aminobutanoate is produced from 4-ammoniobutanal [PMID 2925663, 4817964, 8155713, 8269919, 8645224, 8786138 and 3 more]; 4-oxobutanoate [PMID 7721088, 10407778]; L-glutamate(1-) [PMID 1924293, 7721088, 8088791, 10407778]; L-homocarnosine [PMID 2334521, 4026801].
4-Aminobutanoate is used to produce 4-ammoniobutanal [PMID 2925663, 4817964, 8155713, 8269919, 8645224, 8786138 and 3 more]; 4-oxobutanoate [PMID 7721088, 10407778]; L-glutamate(1-) [PMID 7721088, 10407778]; L-homocarnosine [PMID 448355, 487087]; adenosine 5'-monophosphate [PMID 448355, 487087].
4-Aminobutanoate reacts with 2-oxoglutarate(2-) [PMID 7721088, 10407778]; L-histidine [PMID 448355, 487087].